Automatic matches of the figure's words to Homo sapiens gene names (unchecked): NOX4, MSC, NOX1

Caption: ROS produced by NOX1 contributes to the activation of the Akt pathway and downregulation of the anti-angiogenic nuclear receptor PPAR, resulting in an event associated with capillary tube formation. Additionally, intracellular membrane-associated NOX4 produces ROS, which activates NOX2 and the down-steam factor pSer36-p66Shc to promote mtROS production. The ROS produced by mitochondria further enhances VEGF signaling, thus improving angiogenesis. (Illustration created with BioRender.com).
Paper: Understanding Reactive Oxygen Species in Bone Regeneration: A Glance at Potential Therapeutics and Bioengineering Applications. Aaron J. Sheppard, et al. Front Bioeng Biotechnol. 2022;10:836764. PMC8859442, F2
Pathway figure: Understanding Reactive Oxygen Species in Bone Regeneration: A Glance at Potential Therapeutics and Bioengineering Applications
